Cytochrome b (gene CYTB, UniProt Q3L5W5, BMDBP01482)

Organism: Bos taurus
Type: enzyme
General function: Energy production and conversion
Specific function: Component of the ubiquinol-cytochrome c reductase complex (complex III or cytochrome b-c1 complex) that is part of the mitochondrial respiratory chain. The b-c1 complex mediates electron transfer from ubiquinol to cytochrome c. Contributes to the generation of a proton gradient across the mitochondrial membrane that is then used for ATP synthesis.

Associated metabolites:
Heme